Hedgehog Signaling in Fibrogenic Liver Repair
The Role of Hedgehog Signaling in Fibrogenic Liver Repair. Steve S. Choi, et al. Int J Biochem Cell Biol. ;43(2):238-244. PMC3022074, F1

A. Healthy liver. There is very little evidence of Hedgehog (Hh) pathway activity in healthy adult liver, although this tissue harbors a number of different cell types that are capable of producing and/or responding to Hedgehog ligands. Two mechanisms seem to account for these low basal levels of Hh activity: 1) relative lack of Hh ligand production and 2) high expression of the Hh ligand antagonist, Hhip, by sinusoidal lining cells, such as quiescent hepatic stellate cells (Q-HSC) and sinusoidal endothelial cells (SEC). B. Liver epithelial cell injury. Injury to liver epithelial cell unleashes a cascade that results in progressive activation of the Hh pathway and consequent expansion of cell populations that are involved in liver inflammation, regeneration, and fibrogenesis. 1) Injury stimulates mature hepatocytes and cholangiocytes to produce and release Hh ligands into the bile, space of Disse, and liver sinusoids. 2) Injury represses sinusoidal lining cell expression of Hhip. These two responses increase exposure of Hh-responsive cell types (e.g., HSC, SEC, liver progenitors, cholangiocytes, and liver lymphocytes) to Hh ligands. 3) Hh ligands stimulate Q-HSC to undergo transition to myofibroblastic (MF)-HSC; enhance MF-HSC proliferation and survival; and stimulate further production of Hh ligands by MF-HSC. 4) Hh ligands generated by injured liver epithelial cells and MF-HSC enhance the proliferation and survival of liver progenitors and cholangiocytes, both of which also produce Hh ligands. 5) Hh ligands stimulate cholangiocytes to undergo EMT, thereby providing another source of myofibroblasts in injured livers. 6) Hh-activated cholangiocytes also produce various chemokines that recruit different types of bone marrow-derived cells and immune cells to liver, such as fibrocytes, monocytes, neutrophils, T and B lymphocytes, and NKT cells. 7) Hh ligands are viability factors for lymphocytes, including NKT cells. Thus, they promote the accumulation of NKT cells within a microenvironment that is enriched with CD1d-expressing cells that function as antigen-presenting cells for NKT cells. 8) Hh ligands also stimulate NKT cells to produce pro-fibrogenic cytokines, including IL-4 and IL-13. These NKT cell-derived factors, as well as Hh ligands that are produced by the NKT cells themselves, further stimulate expansion of liver myofibroblasts by promoting growth of MF-HSC and inducing transition of bone marrow derived monocytes into fibrocytes. 9) The cumulative effects of Hh ligands on SEC promote SEC capillarization and alter liver blood flow by up-regulating SEC expression of CD31, adhesion factors, and nitric oxide. 10) Thus, injury-related activation of the Hh pathway contributes to many of the repair responses that typify chronic liver injury, including inflammation, fibrogenesis, vascular remodeling, and accumulation of progenitor populations that might provide the seeds for subsequent liver cancers.
